EC 1.4.1.16: diaminopimelate dehydrogenase (BRENDA) (part 2 of 4)

Protein in Corynebacterium glutamicum: studied in [Yeh 1988, Cremer 1988, Ishino 1988, Ishino 1987, Ishino 1984, Misono 1979, Reddy 1996, Cirilli 2000, Kind 2010]; strain ATCC 13032 [Misono 1986a]; ddh (P04964) [Scapin 1996, Scapin 1998, Zhang 2018, Xu 2019]; Clostridium glutamicum [Wang 1998]
Reaction and mechanism in Corynebacterium glutamicum: meso-2,6-diaminoheptanedioate + H2O + NADP+ = L-2-amino-6-oxoheptanedioate + NH3 + NADPH + H+ (transfer of the pro-R hydrogen, type A reductase) [Scapin 1996]; meso-2,6-diaminoheptanedioate + H2O + NADP+ = L-2-amino-6-oxoheptanedioate + NH3 + NADPH + H+ (enzyme may exhibit a random order of addition of substrates) [Wang 1998]; meso-2,6-diaminoheptanedioate + H2O + NADP+ = L-2-amino-6-oxoheptanedioate + NH3 + NADPH + H+ (only amino acid dehydrogenase which stereospecifically oxidizes a D-stereocenter) [Scapin 1998]
Natural substrates and products in Corynebacterium glutamicum: L-2-amino-6-oxoheptanedioate + NH3 + NADPH <=> meso-2,6-diaminoheptanedioate + H2O + NADP+ [Yeh 1988, Ishino 1987, Misono 1986a, Misono 1979]; L-2-amino-6-oxoheptanedioate + NH3 + NADPH <=> meso-2,6-diaminoheptanedioate + H2O + NADP+ (involved in lysine biosynthesis) [Ishino 1988]; L-2-amino-6-oxoheptanedioate + NH3 + NADPH <=> meso-2,6-diaminoheptanedioate + H2O + NADP+ (bypath of alpha,epsilon diaminopimelic acid pathway) [Ishino 1984]
Substrates and products in Corynebacterium glutamicum: L-2-amino-6-oxoheptanedioate + NH3 + NAD(P)H <=> meso-2,6-diaminoheptanedioate + H2O + NAD(P)+ [Yeh 1988, Cremer 1988, Ishino 1988, Ishino 1987, Misono 1986a, Ishino 1984, Misono 1979, Scapin 1996, Reddy 1996, Wang 1998, Cirilli 2000]; meso-2,6-diaminoheptanedioate + H2O + NAD+ <=> L-2-amino-6-oxoheptanedioate + NH3 + NADH + H+ [Misono 1986a]; L-2-amino-6-oxoheptanedioate + NH3 + NAD(P)H <=> meso-2,6-diaminoheptanedioate + H2O + NAD(P)+ (diaminopimelate synthesis is thermodynamically favoured) [Scapin 1998]; 2-oxovalerate + NH3 + NADPH + H+ -> ? + H2O + NADP+ [Zhang 2018]; 3-methyl-2-oxobutanoate + NH3 + NADPH + H+ -> ? + H2O + NADP+ [Zhang 2018]; 4-methyl-2-oxopentanoate + NH3 + NADPH + H+ -> ? + H2O + NADP+ [Zhang 2018]; meso-2,6-diaminoheptanedioate + H2O + NADP+ -> L-2-amino-6-oxoheptanedioate + NH3 + NADPH + H+ [Zhang 2018]; oxaloacetate + NH3 + NADPH + H+ -> ? + H2O + NADP+ [Zhang 2018]; pyruvate + NH3 + NADPH + H+ -> D-alanine + H2O + NADP+ [Zhang 2018]; L-DELTA1-tetrahydrodipicolinate + NH4+ + NADPH -> meso-2,6-diaminoheptanedioate + NADP+ [Xu 2019]; meso-2,6-diaminoheptanedioate + NADP+ -> L-DELTA1-tetrahydrodipicolinate + NH4+ + NADPH [Xu 2019]
Cofactors in Corynebacterium glutamicum: NADPH [Yeh 1988, Cremer 1988, Ishino 1988, Ishino 1987, Misono 1986a, Ishino 1984, Misono 1979, Scapin 1996, Reddy 1996, Wang 1998, Scapin 1998, Cirilli 2000]; NADH (3% activity of that with NADP+) [Misono 1986a]
Inhibitors (-) in Corynebacterium glutamicum: Cu2+ (0.01 mM, 82% inhibition) [Misono 1986a]; D-2,6-diaminopimelate (10 mM, 49% inhibition) [Misono 1986a]; HgCl2 (0.01 mM, 92% inhibition) [Misono 1986a]; iodoacetate (1 mM, 77% inhibition) [Misono 1986a]; L-2,6-diaminopimelate (10 mM, 27% inhibition) [Misono 1986a]; L-cysteine (5 mM, 99% inhibition) [Misono 1986a]; Li+ (1 mM, 32% inhibition) [Misono 1986a]; N-ethylmaleimide (1 mM, 39% inhibition) [Misono 1986a]; Ni2+ (1 mM, 36% inhibition) [Misono 1986a]; p-chloromercuribenzoate [Misono 1986a]; thioglycolate (5 mM, 62% inhibition) [Misono 1986a]; (2S,5S)-2-amino-3(3-carboxy-2-isoxazolin-5-yl)propanoic acid [Scapin 1998]
Ki in Corynebacterium glutamicum: 2 mM for D-2,6-diaminopimelate [Misono 1986a]; 8.5 mM for L-2,6-diaminopimelate [Misono 1986a]; 0.0042 mM for (2S,5S)-2-amino-3(3-carboxy-2-isoxazolin-5-yl)propanoic acid (reductive amination) [Scapin 1998]; 0.023 mM for (2S,5S)-2-amino-3(3-carboxy-2-isoxazolin-5-yl)propanoic acid (oxidative deamination at pH 7.8) [Scapin 1998]
KM in Corynebacterium glutamicum: 0.083-0.14 mM for NADP+ [Misono 1986a]; 0.13 mM for NADPH [Misono 1986a]; 0.28 mM for L-2-amino-6-oxopimelate [Misono 1986a]; 2-10 mM for NAD+ [Misono 1986a]; 10 mM for NAD+ [Misono 1986a]; 36 mM for NH3 [Misono 1986a]; 0.13 mM for NADP+ [Wang 1998]; 3.1 mM for meso-diaminopimelate [Wang 1998]; 0.43 mM for meso-2,6-diaminoheptanedioate (wild-type, pH not specified in the publication, temperature not specified in the publication) [Zhang 2018]; 0.53 mM for meso-2,6-diaminoheptanedioate (mutant A69R, pH not specified in the publication, temperature not specified in the publication) [Zhang 2018]; 26.88 mM for 4-methyl-2-oxopentanoate (mutant A69R, pH not specified in the publication, temperature not specified in the publication) [Zhang 2018]; 29.92 mM for oxaloacetate (wild-type, pH not specified in the publication, temperature not specified in the publication) [Zhang 2018]; 31.5 mM for oxaloacetate (mutant A69R, pH not specified in the publication, temperature not specified in the publication) [Zhang 2018]; 33.51 mM for 4-methyl-2-oxopentanoate (wild-type, pH not specified in the publication, temperature not specified in the publication) [Zhang 2018]; 36.16 mM for 2-oxovalerate (mutant A69R, pH not specified in the publication, temperature not specified in the publication) [Zhang 2018]; 57.04 mM for 2-oxovalerate (wild-type, pH not specified in the publication, temperature not specified in the publication) [Zhang 2018]; 97.88 mM for 3-methyl-2-oxobutanoate (wild-type, pH not specified in the publication, temperature not specified in the publication) [Zhang 2018]; 119.2 mM for 3-methyl-2-oxobutanoate (mutant A69R, pH not specified in the publication, temperature not specified in the publication) [Zhang 2018]; 294.9 mM for pyruvate (wild-type, pH not specified in the publication, temperature not specified in the publication) [Zhang 2018]; 337.6 mM for pyruvate (mutant A69R, pH not specified in the publication, temperature not specified in the publication) [Zhang 2018]; 0.27 mM for L-DELTA1-tetrahydrodipicolinate (pH 8.5, 30°C) [Xu 2019]; 2.8 mM for meso-2,6-diaminoheptanedioate (pH 10, 30°C) [Xu 2019]; 39.2 mM for NH4+ (pH 8.5, 30°C) [Xu 2019]
kcat in Corynebacterium glutamicum: 0.087 s-1 for oxaloacetate (wild-type, pH not specified in the publication, temperature not specified in the publication) [Zhang 2018]; 0.1 s-1 for 4-methyl-2-oxopentanoate (mutant A69R, pH not specified in the publication, temperature not specified in the publication) [Zhang 2018]; 0.11 s-1 for oxaloacetate (mutant A69R, pH not specified in the publication, temperature not specified in the publication) [Zhang 2018]; 0.12 s-1 for 4-methyl-2-oxopentanoate (wild-type, pH not specified in the publication, temperature not specified in the publication) [Zhang 2018]; 0.27 s-1 for 3-methyl-2-oxobutanoate (wild-type, pH not specified in the publication, temperature not specified in the publication) [Zhang 2018]; 0.38 s-1 for 3-methyl-2-oxobutanoate (mutant A69R, pH not specified in the publication, temperature not specified in the publication) [Zhang 2018]; 0.91 s-1 for 2-oxovalerate (mutant A69R, pH not specified in the publication, temperature not specified in the publication) [Zhang 2018]; 0.93 s-1 for 2-oxovalerate (wild-type, pH not specified in the publication, temperature not specified in the publication) [Zhang 2018]; 1.35 s-1 for pyruvate (wild-type, pH not specified in the publication, temperature not specified in the publication) [Zhang 2018]; 2.27 s-1 for pyruvate (mutant A69R, pH not specified in the publication, temperature not specified in the publication) [Zhang 2018]; 51.99 s-1 for meso-2,6-diaminoheptanedioate (wild-type, pH not specified in the publication, temperature not specified in the publication) [Zhang 2018]; 61.58 s-1 for meso-2,6-diaminoheptanedioate (mutant A69R, pH not specified in the publication, temperature not specified in the publication) [Zhang 2018]; 41.9 s-1 for L-DELTA1-tetrahydrodipicolinate (pH 8.5, 30°C) [Xu 2019]; 115.4 s-1 for meso-2,6-diaminoheptanedioate (pH 10, 30°C) [Xu 2019]; 768.3 s-1 for NH4+ (pH 8.5, 30°C) [Xu 2019]
kcat/KM in Corynebacterium glutamicum: 0.0028 mM-1 s-1 for 3-methyl-2-oxobutanoate (wild-type, pH not specified in the publication, temperature not specified in the publication) [Zhang 2018]; 0.0029 mM-1 s-1 for oxaloacetate (wild-type, pH not specified in the publication, temperature not specified in the publication) [Zhang 2018]; 0.0034 mM-1 s-1 for 4-methyl-2-oxopentanoate (wild-type, pH not specified in the publication, temperature not specified in the publication) [Zhang 2018]; 0.0046 mM-1 s-1 for pyruvate (wild-type, pH not specified in the publication, temperature not specified in the publication) [Zhang 2018]; 0.016 mM-1 s-1 for 2-oxovalerate (wild-type, pH not specified in the publication, temperature not specified in the publication) [Zhang 2018]; 0.96 mM-1 s-1 for meso-2,6-diaminoheptanedioate (mutant A69R, pH not specified in the publication, temperature not specified in the publication) [Zhang 2018]; 1.14 mM-1 s-1 for 3-methyl-2-oxobutanoate (mutant A69R, pH not specified in the publication, temperature not specified in the publication) [Zhang 2018]; 1.15 mM-1 s-1 for 4-methyl-2-oxopentanoate (mutant A69R, pH not specified in the publication, temperature not specified in the publication) [Zhang 2018]; 1.24 mM-1 s-1 for oxaloacetate (mutant A69R, pH not specified in the publication, temperature not specified in the publication) [Zhang 2018]; 1.46 mM-1 s-1 for pyruvate (mutant A69R, pH not specified in the publication, temperature not specified in the publication) [Zhang 2018]; 1.57 mM-1 s-1 for 2-oxovalerate (mutant A69R, pH not specified in the publication, temperature not specified in the publication) [Zhang 2018]; 120.3 mM-1 s-1 for meso-2,6-diaminoheptanedioate (wild-type, pH not specified in the publication, temperature not specified in the publication) [Zhang 2018]; 23.8 mM-1 s-1 for NH4+ (pH 8.5, 30°C) [Xu 2019]; 41.2 mM-1 s-1 for meso-2,6-diaminoheptanedioate (pH 10, 30°C) [Xu 2019]; 155 mM-1 s-1 for L-DELTA1-tetrahydrodipicolinate (pH 8.5, 30°C) [Xu 2019]
Specific activity in Corynebacterium glutamicum: 0.13 µmol/min/mg (strain AS019 transformed with plasmid harboring cloned gene) [Yeh 1988]; 0.15 µmol/min/mg (activity in crude extracts of cells grown on complex medium) [Cremer 1988]; 0.16 µmol/min/mg (activity in strain RRL-5) [Ishino 1988]; 2.22 µmol/min/mg (activity in strain RRL-5 transformed with plasmid harboring cloned gene) [Ishino 1988]; 131.6 µmol/min/mg [Misono 1986a]; 128 µmol/min/mg [Reddy 1996]
Variants in Corynebacterium glutamicum: systems-wide metabolic pathway engineering in Corynebacterium glutamicum for bio-based production of diaminopentane. Superior strains with desirable properties such as (i) the release from unwanted feedback regulation at the level of aspartokinase and pyruvate carboxylase by introducing the point mutations lysC311 and pycA458, (ii) an optimized supply of the key precursor oxaloacetate by amplifying the anaplerotic enzyme, pyruvate carboxylase, and deleting phosphoenolpyruvate carboxykinase which otherwise removes oxaloacetate, (iii) enhanced biosynthetic flux via combined amplification of aspartokinase, dihydrodipicolinate reductase, diaminopimelate dehydrogenase and diaminopimelate decarboxylase, and (iv) attenuated flux into the threonine pathway competing with production by the leaky mutation hom59 in the homoserine dehydrogenasegene Corynebacterium glutamicum [Kind 2010]; A69R (mutation to the correspondung residue of Symbiobacteium thermophilum DAPDH. Mutation improves the catalytic efficiencies toward 2-keto acids and does not affect the catalytic efficiency toward meso-DAP) [Zhang 2018]
Subunits in Corynebacterium glutamicum: dimer (2 * 35099, nucleotide sequencing) [Ishino 1988]; dimer (2 * 39000, SDS-PAGE) [Misono 1986a]; dimer (2 * 35198, electrospray MS, deduced from amino acid sequence) [Reddy 1996]; dimer [Wang 1998]
Molecular weight in Corynebacterium glutamicum: 35099 Da (2 * 35099, nucleotide sequencing) [Ishino 1988]; 39000 Da (2 * 39000, SDS-PAGE) [Misono 1986a]; 70000 Da (gel filtration) [Misono 1986a]; 35198 Da (2 * 35198, electrospray MS, deduced from amino acid sequence) [Reddy 1996]; 70000 Da [Wang 1998]
pH optimum in Corynebacterium glutamicum: 7.9 (reductive amination of 2-amino-6-oxopimelate) [Misono 1986a]; 9 (oxidative deamination of meso-2,6-diaminopimelate) [Misono 1986a]
pH stability in Corynebacterium glutamicum: 6.5-7 [Misono 1986a]
Thermal stability in Corynebacterium glutamicum: 45 °C (unstable above) [Misono 1986a]
Storage in Corynebacterium glutamicum: -20°C, 0.01 M potassium phosphate buffer, pH 7.4, 0.01% 2-mercaptoethanol, 10% glycerol, 1 year [Misono 1986a]
Crystal structure in Corynebacterium glutamicum: crystallization in the presence of NADP+, only monoclinic crystals are suitable for X-ray diffraction, 2.2 A resolution [Scapin 1996]; enzyme-NADP+ complex, hanging drop vapour diffusion, crystals of maximum dimensions of 0.05 x 0.05 x 0.5 mm are observed in 1 M ammonium sulfate, 1.2 M lithium sulfate, 100 mM HEPES, pH 7.5, crystals of dimensions 0.3 x 0.05 x 0.5 mm are obtained from 13-17% polyethylene glycol 8000 in 100 mM sodium cacodylate, pH 6.5 and 150-300 mM Mg(OAc)2 [Reddy 1996]; crystals of the ternary complex formed from the enzyme, NADP+ and the inhibitor (2S,5S)-2-amino-3(3-carboxy-2-isoxazolin-5-yl)propanoic acid [Scapin 1998]; crystals of the ternary complex formed from the enzyme, NADP+ and the inhibitor L-2-amino-6-methylene-pimelate, 2.1 A resolution [Cirilli 2000]
Cloning in Corynebacterium glutamicum: expression in Escherichia coli and Corynebacterim glutamicum [Ishino 1988]; gene ddh, overexpression in Corynebacterium glutamicum, co-expression with other enzyme of the metabolic pathway for cadaverine, i.e. N-acetyl-diaminopentane, production, overview Corynebacterium glutamicum [Kind 2010]
Names used in Corynebacterium glutamicum: DAPDH [Zhang 2018]; DDH [Zhang 2018]
Organism in Corynebacterium glutamicum: gene ddh [Kind 2010]

Protein in Lysinibacillus sphaericus: studied in [Bartlett 1985, Lam 1988, Abbott 1994, Bartlett 1986, Misono 1986a, White 1985, White 1983, Misono 1981, Misono 1980a, Misono 1980b, Misono 1979, Misono 1976, Cirilli 2000]; dapdh (Q9KWR0) [Xu 2019]
Reaction and mechanism in Lysinibacillus sphaericus: meso-2,6-diaminoheptanedioate + H2O + NADP+ = L-2-amino-6-oxoheptanedioate + NH3 + NADPH + H+ (catalyzes the transfer of the pro-S hydrogen at C-4 of NADPH to the substrate, enzyme is B-stereospecific) [Misono 1980a]
Natural substrates and products in Lysinibacillus sphaericus: L-2-amino-6-oxoheptanedioate + NH3 + NADPH <=> meso-2,6-diaminoheptanedioate + H2O + NADP+ [Bartlett 1985, Bartlett 1986, Misono 1986a, White 1985, White 1983, Misono 1981, Misono 1980a, Misono 1980b, Misono 1979, Misono 1976]
Substrates and products in Lysinibacillus sphaericus: L-2-amino-6-oxoheptanedioate + NH3 + NAD(P)H <=> meso-2,6-diaminoheptanedioate + H2O + NAD(P)+ [Bartlett 1985, Lam 1988, Abbott 1994, Bartlett 1986, Misono 1986a, White 1985, White 1983, Misono 1981, Misono 1980a, Misono 1980b, Misono 1979, Misono 1976, Cirilli 2000]; 2,6-diaminoheptanedioic acid + H2O + NADP+ <=> 2-amino-6-oxopimelate + NH3 + NADPH (mixture of all possible stereoisomers, 4% of activity with meso-2,6-diaminopimelate) [Lam 1988]; 2-amino-6-(hydroxyamino)heptanedioic acid + H2O + NADP+ <=> 2-hydroxyamino-6-oxopimelate + NH3 + NADPH (mixture of all possible stereoisomers, 22% of activity with meso-2,6-diaminopimelate) [Lam 1988]; 4-methylene diaminopimelate + H2O + NADP+ <=> 4-methyleneamino-6-oxopimelate + NH3 + NADPH (mixture of all possible stereoisomers, 4% of activity with meso-2,6-diaminopimelate) [Lam 1988]; L-DELTA1-tetrahydrodipicolinate + NH4+ + NADPH -> meso-2,6-diaminoheptanedioate + NADP+ [Xu 2019]; meso-2,6-diaminoheptanedioate + NADP+ -> L-DELTA1-tetrahydrodipicolinate + NH4+ + NADPH [Xu 2019]
Cofactors in Lysinibacillus sphaericus: NADPH [Bartlett 1985, Lam 1988, Abbott 1994, Bartlett 1986, Misono 1986a, White 1985, White 1983, Misono 1981, Misono 1980a, Misono 1980b, Misono 1979, Misono 1976, Cirilli 2000]
Inhibitors (-) in Lysinibacillus sphaericus: (2S,5S)-2-amino-3(3-carboxy-2-isoxazolin-5-yl)propanoic acid (competitive inhibition) [Abbott 1994]; D-2,6-diaminopimelate [Bartlett 1986, Misono 1986a, Misono 1980a]; L-2,6-diaminopimelate [Bartlett 1986, Misono 1986a, Misono 1980a]; meso-diaminopimelate [Bartlett 1986]; HgCl2 [Misono 1986a, Misono 1981]; iodoacetate [Misono 1986a]; N-ethylmaleimide [Misono 1986a]; p-chloromercuribenzoate [Misono 1986a]; 4,4'-Dithiopyridine (complete inactivation) [Misono 1981]; 5,5'-dithiobis(2-nitrobenzoate) (complete inactivation) [Misono 1981]; iodoacetate (complete inactivation) [Misono 1981]; N-ethylmaleimide (complete inactivation) [Misono 1981]; p-chloromercuribenzoate (complete inactivation) [Misono 1981]; glyoxylate (5 mM, 30% inhibition of reductive amination) [Misono 1980a]; HgCl2 (0.01 mM, complete inhibition) [Misono 1980a]; L-alpha,epsilon-diaminopimelate [Misono 1980a]; meso-alpha,delta-Diaminoadipate [Misono 1980a]; p-chloromercuribenzoate (0.001 mM, complete inhibition) [Misono 1980a]; L-2-amino-6-methylene-pimelate (competitive inhibition) [Cirilli 2000]
Ki in Lysinibacillus sphaericus: 0.0042 mM for (2S,5S)-2-amino-3(3-carboxy-2-isoxazolin-5-yl)propanoic acid (competitive inhibition of L-2-amino-6-oxoheptanedioate) [Abbott 1994]; 0.023 mM for (2S,5S)-2-amino-3(3-carboxy-2-isoxazolin-5-yl)propanoic acid (noncompetitive inhibition of meso-diaminopimelate) [Abbott 1994]; 3.12 mM for L-alpha,epsilon-diaminopimelate [Misono 1980a]; 4 mM for D-alpha,epsilon-diaminopimelate [Misono 1980a]; 4.16 mM for meso-alpha,delta-Diaminoadipate [Misono 1980a]; 0.005 mM for L-2-amino-6-methylene-pimelate [Cirilli 2000]
KM in Lysinibacillus sphaericus: 0.083-0.14 mM for NADP+ [Misono 1986a, Misono 1980a, Misono 1980b]; 0.00083 mM for NADP+ [Misono 1980a, Misono 1980b]; 0.2 mM for NADPH [Misono 1980a]; 0.24 mM for L-2-amino-6-oxopimelate [Misono 1980a]; 2.5 mM for meso-2,6-diaminopimelate [Misono 1980a, Misono 1980b]; 12.5 mM for NH3 [Misono 1980a]; 0.23 mM for L-DELTA1-tetrahydrodipicolinate (pH 8.5, 30°C) [Xu 2019]; 2.4 mM for meso-2,6-diaminoheptanedioate (pH 10, 30°C) [Xu 2019]; 10.8 mM for NH4+ (pH 8.5, 30°C) [Xu 2019]
kcat in Lysinibacillus sphaericus: 64.7 s-1 for L-DELTA1-tetrahydrodipicolinate (pH 8.5, 30°C) [Xu 2019]; 154.2 s-1 for meso-2,6-diaminoheptanedioate (pH 10, 30°C) [Xu 2019]; 511.9 s-1 for NH4+ (pH 8.5, 30°C) [Xu 2019]
kcat/KM in Lysinibacillus sphaericus: 47.4 mM-1 s-1 for NH4+ (pH 8.5, 30°C) [Xu 2019]; 64.3 mM-1 s-1 for meso-2,6-diaminoheptanedioate (pH 10, 30°C) [Xu 2019]; 281.3 mM-1 s-1 for L-DELTA1-tetrahydrodipicolinate (pH 8.5, 30°C) [Xu 2019]
Specific activity in Lysinibacillus sphaericus: 0.03 µmol/min/mg (reductive amination of 2-amino-6-oxopimelate in crude extracts at pH 7.5 in the presence of 1.67 mM meso-diaminopimelate) [Bartlett 1986]; 0.25 µmol/min/mg (reductive amination of 2-amino-6-oxopimelate in crude extracts at pH 7.5) [Bartlett 1986]; 0.45 µmol/min/mg (oxidative deamination of meso-diaminopimelate in crude extracts at pH 10.5) [Bartlett 1986]; 0.237 µmol/min/mg (reductive amination of 2-amino-6-oxopimelate in crude extracts at pH 7.5) [White 1983]; 0.287 µmol/min/mg (oxidative deamination of meso-diaminopimelate in crude extracts at pH 10.5) [White 1983]; 139 µmol/min/mg [Misono 1980b]; 0.013 µmol/min/mg (activity in crude extracts at pH 8.0) [Misono 1976]; 0.34 µmol/min/mg (activity in crude extracts at pH 10.5) [Misono 1976]
Subunits in Lysinibacillus sphaericus: dimer [Misono 1986a]; dimer (2 * 41000, SDS-PAGE) [Misono 1980a]
Molecular weight in Lysinibacillus sphaericus: 41000 Da (2 * 41000, SDS-PAGE) [Misono 1980a]; 78500-80000 Da (gel filtration) [Misono 1980a, Misono 1980b]; 78500-80000 Da (sedimentation equilibrium centrifugation) [Misono 1980a]
pH optimum in Lysinibacillus sphaericus: 7.5 (2-amino-6-oxopimelate + NH3 + NADPH) [White 1985, White 1983, Misono 1980a]; 10.5 (meso-2,6-diaminopimelate + H2O + NADP+) [White 1985, Misono 1980a, Misono 1980b, Misono 1976]
pH range in Lysinibacillus sphaericus: 4.9-10 (2-amino-6-oxopimelate + NH3 + NADPH) [Misono 1980a]; 6.8-11 (meso-2,6-diaminopimelate + H2O + NADP+) [Misono 1980a]
pH stability in Lysinibacillus sphaericus: 7 [Misono 1980a]
Thermal stability in Lysinibacillus sphaericus: 45 °C (unstable above) [Misono 1986a, Misono 1980a]
Storage in Lysinibacillus sphaericus: -20°C, 0.01 M potassium phosphate buffer, pH 7.4, 0.01% 2-mercaptoethanol, 10% glycerol, 1 year [Misono 1986a, Misono 1980a]; -15°C, stable [White 1985]; 4°C, 0.01% 2-mercaptoethanol, 20% glycerol, 1 month [Misono 1980a]
Purification in Lysinibacillus sphaericus: ammonium sulfate, DEAE-cellulose, hydroxyapatite, Sephadex G-150 [Misono 1980a]
Names used in Lysinibacillus sphaericus: BAB07799 [Xu 2019]

Protein in Ureibacillus thermosphaericus: a thermophilic bacterium isolated from compost in Japan [Akita 2011]; ddh (G1UII1) (gene ddh) [Akita 2012]; ddh (G1UII1) [Xu 2019]
Natural substrates and products in Ureibacillus thermosphaericus: meso-2,6-diaminoheptanedioate + H2O + NADP+ -> L-2-amino-6-oxoheptanedioate + NH3 + NADPH + H+ [Akita 2011]; meso-diaminopimelate dehydrogenase catalyzes the NAD(P)-dependent oxidative deamination of meso-diaminopimelate stereoselectively acting on the D-configuration of meso-diaminopimelate. The enzyme is highly selective for meso-diaminopimelate as the electron donor, and NADP+ but not NAD+ can serve as the electron acceptor [Akita 2011]; meso-2,6-diaminoheptanedioate + H2O + NADP+ <=> L-2-amino-6-oxoheptanedioate + NH3 + NADPH + H+ [Akita 2012]
Substrates and products in Ureibacillus thermosphaericus: no activity with DL-2-aminopimelate, D-glutamate, L-glutamate, D-aspartate, L-aspartate, D-alanine, L-alanine, D-valine, L-valine, D-lysine, L-lysine, D-phenylalanine, L-phenylalanine, D-leucine, L-leucine, D-threonine, L-threonine, D-serine, L-serine, D-tryptophan, L-tryptophan, D-cysteine, L-cysteine, D-histidine, L-histidine, D-methionine, D-arginine, D-proline, D-asparagine, D-glutamine, D-isoleucine, and D-ornithine, and with NAD+ [Akita 2011]; L-DELTA1-tetrahydrodipicolinate + NH4+ + NADPH -> meso-2,6-diaminoheptanedioate + NADP+ [Xu 2019]; meso-2,6-diaminoheptanedioate + NADP+ -> L-DELTA1-tetrahydrodipicolinate + NH4+ + NADPH [Xu 2019]
Cofactors in Ureibacillus thermosphaericus: NADP+ [Akita 2011, Akita 2012]; NADPH [Akita 2012]
Metals and ions in Ureibacillus thermosphaericus: MnSO4 (slight activation, mutant enzyme) [Akita 2012]
Inhibitors (-) in Ureibacillus thermosphaericus: 4-chloromercuribenzoate (complete inhibition at 0.1 mM) [Akita 2011, Akita 2012]; Cu2+ (strong inhibition at 1 mM) [Akita 2011]; HgCl2 (complete inhibition at 0.1 mM) [Akita 2011, Akita 2012]; L-cysteine (strong inhibition at 5 mM) [Akita 2011]; no inhibition by Zn2+, Co2+ and Ni2+ at 1 mM, and by 1 mM of D-lysine, L-lysine, EDTA, 2,2'-dipyridyl, NaN3, or iodoacetic acid [Akita 2011]; Thioglycollate (strong inhibition at 5 mM) [Akita 2011]; 2-mercaptoethanol (complete inhibition at 5 mM) [Akita 2012]; no inhibition by EDTA, NaN3, Na2S and iodoacetate at 1 mM [Akita 2012]; N-ethylmaleimide (strong inhibition at 1 mM) [Akita 2012]; Ni2+ (strong inhibition at 1 mM) [Akita 2012]; thioglycolate (complete inhibition at 5 mM) [Akita 2012]; Zn2+ (strong inhibition at 1 mM) [Akita 2012]
KM in Ureibacillus thermosphaericus: Michaelis-Menten kinetics [Akita 2012]; 0.26 mM for L-DELTA1-tetrahydrodipicolinate (pH 8.5, 30°C) [Xu 2019]; 1.9 mM for meso-2,6-diaminoheptanedioate (pH 10, 30°C) [Xu 2019]; 6.5 mM for NH4+ (pH 8.5, 30°C) [Xu 2019]
kcat in Ureibacillus thermosphaericus: 50.6 s-1 for L-DELTA1-tetrahydrodipicolinate (pH 8.5, 30°C) [Xu 2019]; 123.3 s-1 for meso-2,6-diaminoheptanedioate (pH 10, 30°C) [Xu 2019]; 347.7 s-1 for NH4+ (pH 8.5, 30°C) [Xu 2019]
kcat/KM in Ureibacillus thermosphaericus: 53.4 mM-1 s-1 for NH4+ (pH 8.5, 30°C) [Xu 2019]; 64.9 mM-1 s-1 for meso-2,6-diaminoheptanedioate (pH 10, 30°C) [Xu 2019]; 194.6 mM-1 s-1 for L-DELTA1-tetrahydrodipicolinate (pH 8.5, 30°C) [Xu 2019]
Specific activity in Ureibacillus thermosphaericus: 8.28 µmol/min/mg (purified enzyme, pH 7.2, 50°C) [Akita 2011]
Function in Ureibacillus thermosphaericus: malfunction (substrate specificity of mut-DAADH Q154L/D158G/T173I/R199M/H249N , overview) [Akita 2012]
Variants in Ureibacillus thermosphaericus: Q154L/D158G/T173I/R199M/H249N (construction of a thermostable, NADP+-dependent D-amino acid dehydrogenase (DAADH) from the meso-diaminopimelate dehydrogenase of strain A1 by introducing five point mutations into amino acid residues located in the active site. In the presence of NADP+, the mutant enzyme catalyzes the oxidative deamination of several D-amino acids, including D-cyclohexylalanine, D-isoleucine, and D-2-aminooctanoate, but not of meso-diaminopimelate. The corresponding 2-oxo acids are aminated in the presence of NADPH and ammonia in the reverse reaction, mutant substrate specificity, overview. The mutant enzyme is also more thermostable than its parental meso-diaminopimelate dehydrogenase) [Akita 2012]
Subunits in Ureibacillus thermosphaericus: homodimer (2 * 40000 SDS-PAGE) [Akita 2011]
Molecular weight in Ureibacillus thermosphaericus: 40000 Da (2 * 40000 SDS-PAGE) [Akita 2011]; 80000 Da (gel filtration) [Akita 2011]
pH optimum in Ureibacillus thermosphaericus: 10.5 [Akita 2011]; 10.5 (reductive amination) [Akita 2012]; 11.5 (oxidative deamination) [Akita 2012]
Temperature optimum in Ureibacillus thermosphaericus: 65 °C [Akita 2011]; 50 °C (assay at) [Akita 2012]; 60 °C (mutant enzyme) [Akita 2012]
pH stability in Ureibacillus thermosphaericus: 5-11 (purified enzyme, 30 min, 50°C, fully stable) [Akita 2011]
Thermal stability in Ureibacillus thermosphaericus: 60 °C (purified enzyme, 30 min, pH 7.2, fully stable) [Akita 2011]; 65 °C (purified enzyme, 30 min, pH 7.2, loss of 50% activity) [Akita 2011]; 65 °C (purified mutant enzyme, 30 min, pH 7.2, fully stable, half-liife is 80 min) [Akita 2012]
Cloning in Ureibacillus thermosphaericus: DNA and amino acid sequence determination and analysis, expression in Escherichia coli strain Rosetta (DE3) [Akita 2011]; gene ddh, expression of wild-type enzyme and mutant Q154L/D158G/T173I/R199M/H249N in Escherichia coli strain Rosetta (DE3) [Akita 2012]
Purification in Ureibacillus thermosphaericus: recombinant enzyme from Escherichia coli strain Rosetta (DE3) by heat treatment and affinity chromatography, native enzyme 47fold to homogeneity by ammonium sulfate fractionation, and hydrophobic interaction and anion exchange chromatography, followed by preparative slab PAGE [Akita 2011]; recombinant wild-type enzyme and mutant Q154L/D158G/T173I/R199M/H249N from Escherichia coli strain Rosetta (DE3) by heat treatment and chelating affinity chromatograhy [Akita 2012]
Names used in Ureibacillus thermosphaericus: meso-DAPDH [Akita 2011]; meso-diaminopimelate dehydrogenase [Akita 2011, Akita 2012]

References:
[Bartlett 1985] Bartlett, A.T.M.; White, P.J. Species of Bacillus that make a vegetative peptidoglycan containing lysine lack diaminopimelate epimerase but have diaminopimelate dehydrogenase (1985), J. Gen. Microbiol., 131, 2145-2152.
[Lam 1988] Lam, L.K.P.; Arnold, L.D.; Kalantar, T.H.; Kelland, J.G.; Lane-Bell, P.M.; Palcic, M.M.; Pickard, M.A.; Vederas, J.C. Analogs of diaminopimelic acid as inhibitors of meso-diaminopimelate dehydrogenase and LL-diaminopimelate epimerase (1988), J. Biol. Chem., 263, 11814-11819.
[Abbott 1994] Abbott, S.D.; Lane-Bell, P.; Sidhu, K.P.S.; Vederas, J.C. Synthesis and testing of heterocyclic analogues of diaminopimelic acid (DAP) as inhibitors of DAP dehydrogenase and DAP epimerase (1994), J. Am. Chem. Soc., 116, 6513-6520.
[Yeh 1988] Yeh, P.; Sicard, A.M.; Sinskey, A.J. General organization of the genes specifically involved in the diaminopimelate-lysine biosynthetic pathway of Corynebacterium glutamicum (1988), Mol. Gen. Genet., 212, 105-111.
[Cremer 1988] Cremer, J.; Treptow, C.; Eggeling, L.; Sahm, H. Regulation of enzymes of lysine biosynthesis in Corynebacterium glutamicum (1988), J. Gen. Microbiol., 134, 3221-3229.
[Bartlett 1986] Bartlett, A.T.M.; White, P.J. Regulation of the enzymes of lysine biosynthesis in Bacillus sphaericus NCTC 9602 during vegetative growth (1986), J. Gen. Microbiol., 132, 3169-3177.
[Ishino 1988] Ishino, S.; Mizukami, T.; Yamaguchi, K.; Katsumata, R.; Araki, K. Cloning and sequencing of the meso-diaminopimelate-D-dehydrogenase (ddh) gene of Corynebacterium glutamicum (1988), Agric. Biol. Chem., 52, 2903-2909.
[Ishino 1987] Ishino, S.; Mizukami, T.; Yamaguchi, K.; Katsumata, R.; Araki, K. Nucleotide sequence of the meso-diaminopimelate D-dehydrogenase gene from Corynebacterium glutamicum (1987), Nucleic Acids Res., 15, 3917.
[Misono 1986a] Misono, H.; Ogasawara, M.; Nagasaki, S. Characterization of meso-diaminopimelate dehydrogenase from Corynebacterium glutamicum and its distribution in bacteria (1986), Agric. Biol. Chem., 50, 2729-2734.
[White 1985] White, P.J. 2,6-Diaminopimelate (1985), Methods Enzym. Anal. , 3rd Ed. (Bergmeyer, H. U. , ed. ), 8, 377-383.
[Ishino 1984] Ishino, S.; Yamaguchi, K.; Shirahata, K.; Araki, K. Involvement of meso-alpha,epsilon-diamino-pimelate D-dehydrogenase in lysine biosynthesis in Corynebacterium glutamicum (1984), Agric. Biol. Chem., 48, 2257-2260.
[White 1983] White, P.J. The essential role of diaminopimelate dehydrogenase in the biosynthesis of lysine by Bacillus sphaericus (1983), J. Gen. Microbiol., 129, 739-749.
[Misono 1981] Misono, H.; Nagasaki, S.; Soda, K. meso-alpha,epsilon-Diaminopimelate D-dehydrogenase: sulfhydryl group modification (1981), Agric. Biol. Chem., 45, 1455-1460.
[Misono 1980a] Misono, H.; Soda, K. Properties of meso-alpha,epsilon-diaminopimelate D-dehydrogenase from Bacillus sphaericus (1980), J. Biol. Chem., 255, 10599-10605.
[Misono 1980b] Misono, H.; Soda, K. Purification and properties of meso-alpha,epsilon-diaminopimelate D-dehydrogenase from Bacillus sphaericus (1980), Agric. Biol. Chem., 44, 227-229.
[Misono 1979] Misono, H.; Togawa, H.; Soda, K. meso-alpha,epsilon-Diaminopimelate D-dehydrogenase: distribution and the reaction product (1979), J. Bacteriol., 137, 22-27.
[Misono 1976] Misono, H.; Togawa, H.; Yamamoto, T.; Soda, K. Occurrence of meso-alpha, epsilon-diaminopimelate dehydrogenase in Bacillus sphaericus (1976), Biochem. Biophys. Res. Commun., 72, 89-93.
[Scapin 1996] Scapin, G.; Reddy, S.G.; Blanchard, J.S. Three-dimensional structure of meso-diaminopimelic acid dehydrogenase from Corynebacterium glutamicum (1996), Biochemistry, 35, 13540-13551.
[Reddy 1996] Reddy, S.G.; Scapin, G.; Blanchard, J.S. Expression, purification, and crystallization of meso-diaminopimelate dehydrogenase from Corynebacterium glutamicum (1996), Proteins Struct. Funct. Genet., 25, 514-516.
[Wang 1998] Wang, F.; Scapin, G.; Blanchard, J.S.; Angeletti, R.H. Substrate binding and conformational changes of Corynebacterium glutamicum diaminopimelate dehydrogenase revealed by hydrogen/deuterium exchange and electrospray mass spectrometry (1998), Protein Sci., 7, 293-299.
[Scapin 1998] Scapin, G.; Cirilli, M.; Reddy, S.G.; Gao, Y.; Vederas, J.C.; Blanchard, J.S. Substrate and inhibitor binding sites in Corynebacterium glutamicum diaminopimelate dehydrogenase (1998), Biochemistry, 37, 3278-3285.
[Cirilli 2000] Cirilli, M.; Scapin, G.; Sutherland, A.; Vederas, J.C.; Blanchard, J.S. The three-dimensional structure of the ternary complex of Corynebacterium glutamicum diaminopimelate dehydrogenase-NADPH-L-2-amino-6-methylene-pimelate (2000), Protein Sci., 9, 2034-2037.
[Kind 2010] Kind, S.; Jeong, W.K.; Schroeder, H.; Wittmann, C. Systems-wide metabolic pathway engineering in Corynebacterium glutamicum for bio-based production of diaminopentane (2010), Metab. Eng., 12, 341-351.
[Akita 2011] Akita, H.; Fujino, Y.; Doi, K.; Ohshima, T. Highly stable meso-diaminopimelate dehydrogenase from an Ureibacillus thermosphaericus strain A1 isolated from a Japanese compost: purification, characterization and sequencing (2011), AMB Express, 1, 43.
[Akita 2012] Akita, H.; Doi, K.; Kawarabayasi, Y.; Ohshima, T. Creation of a thermostable NADP+-dependent D-amino acid dehydrogenase from Ureibacillus thermosphaericus strain A1 meso-diaminopimelate dehydrogenase by site-directed mutagenesis (2012), Biotechnol. Lett., 34, 1693-1699.
[Zhang 2018] Zhang, Y.; Ma, Q.; Dong, M.; Zhang, X.; Chen, Y.; Gao, X.; Song, Y. Essential role of amino acid position 71 in substrate preference by meso-diaminopimelate dehydrogenase from Symbiobacterium thermophilum IAM14863 (2018), Enzyme Microb. Technol., 111, 57-62 .
[Xu 2019] Xu, J.Z.; Ruan, H.Z.; Liu, L.M.; Wang, L.P.; Zhang, W.G. Overexpression of thermostable meso-diaminopimelate dehydrogenase to redirect diaminopimelate pathway for increasing L-lysine production in Escherichia coli (2019), Sci. Rep., 9, 2423 .